L-galactono-1,5-lactonase
KEGG ortholog K23004
Symbol: lgaB
EC: 3.1.1.126

[Reactions catalysed]
L-Galactono-1,5-lactone + H2O <=> L-Galactonate (R12155)

[Pathways]
Ascorbate and aldarate metabolism (map00053)
Metabolic pathways (map01100)

[Cross-references]
COG: COG3618

[References]
Hobbs ME et al. l-Galactose metabolism in Bacteroides vulgatus from the human gut microbiota. Biochemistry 53:4661-70 (2014) doi:10.1021/bi500656m
